vandetanib
Homo sapiens, Comparative Toxicogenomics Database, MeSH C452423

Vandetanib results in increased expression of mRNA:
- ADM, ANGPTL4, BNIP3L, CALB1, COL4A3, DUSP1, ENO2, FAM13A, H1-2, HILPDA, IGFBP1, IGFBP3, INSIG1, INSIG2, KDM3A, MUC1, NDRG1, PGK1, PLOD2, PRSS2, SCD, SLC2A14, SLC2A3, TSC22D3 (PMID 16052530)

Vandetanib results in decreased phosphorylation of protein:
- AKT1, EIF4EBP1, RPS6 (PMID 23799852)
- EGFR (PMID 21350000)
- RET (PMID 17431108)

Vandetanib results in decreased expression of mRNA:
- MSH3, PTMA (PMID 16052530)

Vandetanib results in decreased activity of protein:
- EGFR (PMID 15596048)

Vandetanib results in increased secretion of protein:
- GPT (PMID 29655783)

Vandetanib binds to protein:
- KCNH2 (PMID 29630634)

Vandetanib results in decreased expression of protein modified form:
- KCNH2 (PMID 35680041)

Vandetanib results in decreased localization of protein:
- SOX17 (PMID 24154490)

Interactions in context:
- INS protein inhibits the reaction [vandetanib results in decreased phosphorylation of AKT1 protein] (PMID 23799852)
- [3-methyladenine co-treated with vandetanib] results in increased activity of CASP3 protein (PMID 23799852)
- [Chloroquine co-treated with vandetanib] results in increased activity of CASP3 protein (PMID 23799852)
- [3-methyladenine co-treated with vandetanib] results in increased activity of CASP9 protein (PMID 23799852)
- [Chloroquine co-treated with vandetanib] results in increased activity of CASP9 protein (PMID 23799852)
- CYP3A4 protein alternative form affects the metabolism of vandetanib (PMID 34648813)
- Ketoconazole affects the reaction [CYP3A4 protein alternative form affects the metabolism of vandetanib] (PMID 34648813)
- EGFR affects the susceptibility to vandetanib (PMID 15604279)
- INS protein inhibits the reaction [vandetanib results in decreased phosphorylation of RPS6 protein] (PMID 23799852)
- Brefeldin A promotes the reaction [vandetanib results in decreased expression of KCNH2 protein modified form] (PMID 35680041)
- N-butanoylsphingosine inhibits the reaction [vandetanib results in decreased expression of KCNH2 protein modified form] (PMID 35680041)
- vandetanib results in decreased expression of and results in decreased activity of KCNH2 protein (PMID 35680041)

Effects on cell and tissue processes:
- vandetanib results in increased activation of cysteine-type endopeptidase activity involved in apoptotic process, in Hepatocytes, Cells, Cultured (PMID 29655783)
- 3-methyladenine promotes the reaction [vandetanib results in increased apoptotic process], in Brain, Cell Line, Tumor (PMID 23799852)
- ATG7 protein affects the reaction [vandetanib results in increased apoptotic process], in Brain, Cell Line, Tumor (PMID 23799852)
- BECN1 protein affects the reaction [vandetanib results in increased apoptotic process], in Brain, Cell Line, Tumor (PMID 23799852)
- [Chloroquine co-treated with vandetanib] results in increased apoptotic process, in Brain, Cell Line, Tumor (PMID 23799852)
- Chloroquine promotes the reaction [vandetanib results in increased apoptotic process], in Brain, Cell Line, Tumor (PMID 23799852)
- vandetanib results in increased apoptotic process, in Brain, Cell Line, Tumor (PMID 23799852)
- vandetanib results in decreased ATP biosynthetic process, in Hepatocytes, Cells, Cultured (PMID 29655783)
- ATG7 protein affects the reaction [vandetanib results in increased autophagosome assembly], in Brain, Cell Line, Tumor (PMID 23799852)
- vandetanib results in increased autophagosome assembly, in Brain, Cell Line, Tumor (PMID 23799852)
- ATG7 protein affects the reaction [vandetanib results in increased autophagy], in Brain, Cell Line, Tumor (PMID 23799852)
- BECN1 protein affects the reaction [vandetanib results in increased autophagy], in Brain, Cell Line, Tumor (PMID 23799852)
- vandetanib results in increased autophagy, in Brain, Cell Line, Tumor (PMID 23799852)
- vandetanib results in increased cell death, in Pluripotent Stem Cells, Myocytes, Cardiac (PMID 31533062)
- Chloroquine promotes the reaction [vandetanib results in decreased cell growth], in Brain, Cell Line, Tumor (PMID 23799852)
- vandetanib results in decreased cell growth, in Brain, Cell Line, Tumor (PMID 23799852)
- vandetanib results in decreased cell population proliferation, in Lung, Cell Line, Tumor (PMID 15604279)
- ATG7 protein affects the reaction [vandetanib results in decreased cellular metabolic process], in Brain, Cell Line, Tumor (PMID 23799852)
- vandetanib results in decreased cellular metabolic process, in Brain, Cell Line, Tumor (PMID 23799852)
- vandetanib results in decreased positive regulation of protein import into nucleus, in Pluripotent Stem Cells, Cells, Cultured (PMID 24154490)
- N-butanoylsphingosine inhibits the reaction [vandetanib affects regulation of heart contraction], in Induced Pluripotent Stem Cells, Myocytes, Cardiac, Cells, Cultured (PMID 35680041)
- vandetanib affects regulation of heart contraction, in Induced Pluripotent Stem Cells, Myocytes, Cardiac, Cells, Cultured (PMID 35680041)
- vandetanib affects regulation of membrane depolarization during action potential, in Induced Pluripotent Stem Cells, Myocytes, Cardiac (PMID 29630634)
- vandetanib affects regulation of sodium ion transmembrane transport, in Induced Pluripotent Stem Cells, Myocytes, Cardiac (PMID 29630634)
- vandetanib results in decreased sarcomere organization, in Pluripotent Stem Cells, Myocytes, Cardiac (PMID 31533062)
